Organism: Homo sapiens
Source: miRTarBase
Content: experimentally tested microRNA to target interactions; genes are those of the organism named

Repressed targets with strong evidence (2):
- LAMTOR5 (late endosomal/lysosomal adaptor, MAPK and MTOR activator 5): Luciferase reporter assay, qRT-PCR, Western blot (site 5'CTTTGTATATAGAATTTTGCTG3', 5'CTTTGTATATAGAAATAACGAG3'); PMID 26583881
- APOB (apolipoprotein B): Immunoprecipitaion, Luciferase reporter assay, qRT-PCR, Western blot (site UUUUUGC, UUUUGCU); PMID 28336556

Weak evidence from HITS-CLIP, PMID 19536157 (6):
ERP44, PPIP5K2, GRAMD2B, FBXL17, SNX12, ATF7IP

Weak evidence from HITS-CLIP, PMID 21572407 (2):
MOSMO, MRPS10

Weak evidence from HITS-CLIP, PMID 23313552 (6):
AGMAT, CYB561, DCAF7, GPR137C, SLC16A9, SOD2

Weak evidence from HITS-CLIP, PMID 23706177 (1):
- UBXN2A (UBX domain protein 2A)

Weak evidence from HITS-CLIP, PMID 23824327 (15):
- FKBP9 (FKBP prolyl isomerase 9)
- TMTC1 (transmembrane O-mannosyltransferase targeting cadherins 1)
- SLC35E2A (solute carrier family 35 member E2A (pseudogene))
- CRISPLD2 (cysteine rich secretory protein LCCL domain containing 2)
- B3GALNT1 (beta-1,3-N-acetylgalactosaminyltransferase 1 (Globoside blood group))
- DDHD1 (DDHD domain containing 1)
- MICA (MHC class I polypeptide-related sequence A)
- MAGEF1 (MAGE family member F1)
- KCNN3 (potassium calcium-activated channel subfamily N member 3)
- GPR151 (G protein-coupled receptor 151)
- OLFML2A (olfactomedin like 2A)
- COL12A1 (collagen type XII alpha 1 chain)
- HINFP (histone H4 transcription factor)
- ZFP91 (ZFP91 zinc finger protein, atypical E3 ubiquitin ligase)
- ENAH (ENAH actin regulator)

Weak evidence from HITS-CLIP, PMID 27418678 (5):
NDRG4, LAMP2, RPRD2, SPATA6, RABGAP1

Weak evidence from PAR-CLIP, PMID 20371350 (16):
SLC25A12, THRAP3, PIGA, BTN3A3, PTMA, DESI1, LRP12, YAP1, DCAF8, GPATCH8, CDV3, PHF3, STRBP, PAFAH1B2, STK35, LSM11

Weak evidence from PAR-CLIP, PMID 21572407 (25):
ATP5MC3, ATP8B3, BOLA3, CBX5, CLSPN, CSRNP3, ERO1A, ESCO2, FAM135A, GPC4, HIGD1A, HNRNPDL, IRF2BP2, MKX, MLEC, NFAT5, PRDM4, PXK, RAB23, RPL7L1, USP48, ZFP82, ZNF264, ZNF275, ZNF704

Weak evidence from PAR-CLIP, PMID 22012620 (17):
UCHL3, TEAD1, DDAH1, AGTR2, RAB32, WASL, CDK19, FAM241A, ERI1, STAMBPL1, RAB18, GPR85, FOXP2, LEFTY1, PHF6, DST, SPTLC2

Weak evidence from PAR-CLIP, PMID 22100165 (7):
- ADRB1 (adrenoceptor beta 1)
- ANTXR2 (ANTXR cell adhesion molecule 2)
- PABPC1L2A (poly(A) binding protein cytoplasmic 1 like 2A)
- PABPC1L2B (poly(A) binding protein cytoplasmic 1 like 2B)
- RCC2 (regulator of chromosome condensation 2)
- SLC36A4 (solute carrier family 36 member 4)
- TPD52L1 (TPD52 like 1)

Weak evidence from PAR-CLIP, PMID 22291592 (2):
- KLHL11 (kelch like family member 11)
- TMEM242 (transmembrane protein 242)

Weak evidence from PAR-CLIP, PMID 23446348 (14):
- RPL18 (ribosomal protein L18)
- MTHFD2 (methylenetetrahydrofolate dehydrogenase (NADP+ dependent) 2, methenyltetrahydrofolate cyclohydrolase)
- ATG14 (autophagy related 14)
- CEBPG (CCAAT enhancer binding protein gamma)
- CRIM1 (cysteine rich transmembrane BMP regulator 1)
- ONECUT3 (one cut homeobox 3)
- YWHAZ (tyrosine 3-monooxygenase/tryptophan 5-monooxygenase activation protein zeta)
- ZNF691 (zinc finger protein 691)
- HSPA1B (heat shock protein family A (Hsp70) member 1B)
- NUP50 (nucleoporin 50)
- FGF2 (fibroblast growth factor 2)
- GABARAPL1 (GABA type A receptor associated protein like 1)
- PEG10 (paternally expressed 10)
- MCM7 (minichromosome maintenance complex component 7)

Weak evidence from PAR-CLIP, PMID 23592263 (14):
ANKEF1, EXT2, HEMK1, HMGB2, IL6ST, LFNG, MANEA, NKD1, PLA2G2D, POLR1F, RBM27, SMAD5, SPATA2, ZFHX3

Weak evidence from PAR-CLIP, PMID 24398324 (10):
MAP7, TUBB2A, SNRPB2, RNF6, ZNF622, ZMAT3, SYPL1, DDX3X, AGO2, HNRNPC

Weak evidence from PAR-CLIP, PMID 26701625 (3):
- CNNM2 (cyclin and CBS domain divalent metal cation transport mediator 2)
- DDI2 (DDI proteasomal shuttling factor 2)
- TMEM68 (transmembrane protein 68)

Weak evidence from PAR-CLIP, PMID 27292025 (6):
CDK12, CLASP1, EIF4EBP2, EXPH5, FAM234B, SLC45A4

microRNA: hsa-miR-548p
